Molecular mechanism by which CXCL4 induces macrophage ferroptosis and aggravates cardiac injury in septic cardiomyopathy via activating the STAT3/P53 signaling Pathway
Mast Cell‐Derived CXCL4: A Key Mediator of Ferroptosis and Cardiac Damage in Septic Cardiomyopathy. Jing Wei, et al. Immun Inflamm Dis. 2026 Mar;14(3). PMC12967251, F8

Schematic Diagram of the molecular mechanism by which CXCL4 induces macrophage ferroptosis and aggravates cardiac injury in septic cardiomyopathy via activating the STAT3/P53 signaling Pathway. In septic cardiomyopathy, activated mast cells degranulate to secrete CXCL4, which activates the STAT3/P53 signaling pathway in macrophages. This activation inhibits the expression of ferroptosis suppressors SLC7A11 and GPX4, leading to iron accumulation, ROS overproduction, and macrophage ferroptosis. Ferroptosis impairs macrophage phagocytic function (via downregulating CD36), exacerbating myocardial inflammation and oxidative stress. Inhibiting mast cell activation, CXCL4 release, the STAT3/P53 pathway, or ferroptosis directly alleviates cardiac damage and improves prognosis

Text mining of the figure suggests these Homo sapiens genes: STAT3, SLC7A11, GPX4
Text mining of the figure suggests these Mus musculus genes: Stat3, Slc7a11, Gpx4
